Source: MiMeDB, the Microbial Metabolites Database

## Reactions (main precursor => main product)
Malonic semialdehyde => Hydroxypropionic acid; enzyme: NADP-dependent 3-hydroxy acid dehydrogenase YdfG; found in 2 microbes, among them Escherichia coli; source PathBank
NADP(+) => Hydrogen Ion; enzyme: NADP-dependent alcohol dehydrogenase C; found in 14 microbes, among them Mycobacterium bovis, Mycobacterium smegmatis, Escherichia coli, Synechocystis sp. PCC 6803, Mycobacterium tuberculosis, Thermoanaerobacter ethanolicus, Saccharomyces cerevisiae; source RHEA
NADP(+) => Hydrogen Ion; enzyme: Aldehyde reductase AdhA; found in 2 microbes, among them Synechocystis sp. PCC 6803, Saccharomyces cerevisiae; source RHEA
Hydrogen Ion => NADP(+); enzyme: Aldehyde reductase AdhA; found in 2 microbes, among them Synechocystis sp. PCC 6803, Saccharomyces cerevisiae; source RHEA
NADP(+) => Hydrogen Ion; enzyme: Aldo/keto reductase slr0942; found in 2 microbes, among them Synechocystis sp. PCC 6803, Lentilactobacillus kefiri; source RHEA
di-mu-Sulfido-diiron(1+) => di-mu-Sulfido-diiron(2+); enzyme: Ferredoxin--NADP reductase; found in 245 microbes, among them Metallosphaera sedula, Ignicoccus hospitalis, Sulfolobus acidocaldarius, Picrophilus torridus, Pyrococcus furiosus, Sulfolobus tokodaii, Sulfolobus solfataricus, Listeria welshimeri, Acidothermus cellulolyticus, Gramella forsetii, Bacillus thuringiensis, Chlorobium phaeobacteroides, Nocardioides sp. JS614, Acidovorax citrulli, Polaromonas naphthalenivorans, Acidovorax sp. JS42, Verminephrobacter eiseniae, Streptococcus pyogenes, Lactococcus lactis, Methylibium petroleiphilum, Streptococcus salivarius, Saccharopolyspora erythraea, thermodenitrificans, Burkholderia vietnamiensis, Chlorobium phaeovibrioides, Polynucleobacter necessarius, Streptococcus suis, Salinispora tropica, Bradyrhizobium sp. ORS278, Orientia tsutsugamushi, Bradyrhizobium sp. BTAi1, Flavobacterium johnsoniae, Acidiphilium cryptum, Staphylococcus aureus, Limosilactobacillus reuteri, Flavobacterium psychrophilum, Bacillus cytotoxicus, Parvibaculum lavamentivorans, amyloliquefaciens, Streptococcus gordonii, Rickettsia canadensis, Rickettsia massiliae, Bacillus pumilus, Rickettsia akari, Rickettsia rickettsii, Rickettsia bellii, Salinispora arenicola, Lactobacillus helveticus, Delftia acidovorans, Gluconacetobacter diazotrophicus, Acholeplasma laidlawii, Bacillus weihenstephanensis, Lysinibacillus sphaericus, Streptococcus pneumoniae, Leuconostoc citreum, Leptothrix cholodnii, Exiguobacterium sibiricum, Limosilactobacillus fermentum, Beijerinckia indica, Burkholderia phymatum, Burkholderia phytofirmans, Ralstonia pickettii, Wolbachia endosymbiont of Culex quinquefasciatus, Chlorobium limicola, Rhodopseudomonas palustris, Chlorobaculum parvum, Chloroherpeton thalassium, Cupriavidus taiwanensis, Lactobacillus casei, Prosthecochloris aestuarii, Pelodictyon phaeoclathratiforme, Streptococcus equi, Sphingomonas sp., Bacillus subtilis, Mycobacterium leprae, Ralstonia sp., Spirulina sp., Nostoc sp. PCC 7119, Escherichia coli, Shigella flexneri, Synechococcus sp. PCC 7002, Buchnera aphidicola, Nostoc sp. PCC 7120, Mycobacterium bovis, Mycobacterium tuberculosis, Pediococcus pentosaceus, Streptococcus thermophilus, brevis, Leuconostoc mesenteroides, Lactobacillus gasseri, Lactobacillus delbrueckii, Oenococcus oeni, Granulibacter bethesdensis, Ralstonia eutropha, Frankia alni, Polaromonas sp. JS666, Burkholderia xenovorans, Deinococcus geothermalis, Cupriavidus metallidurans, Nitrobacter hamburgensis, Ligilactobacillus salivarius, Rhodoferax ferrireducens, Neorickettsia sennetsu, Ehrlichia chaffeensis, Anaplasma phagocytophilum, Frankia sp. CcI3, Rhodospirillum rubrum, Magnetospirillum magneticum, Lactobacillus sakei, Chlorobium chlorochromatii, Chlorobium luteolum, Streptococcus agalactiae, Nitrobacter winogradskyi, Ehrlichia canis, Azotobacter vinelandii, Anabaena variabilis; source RHEA
Succinic acid => fumarate; enzyme: Succinate dehydrogenase flavoprotein subunit; found in 55 microbes, among them Helicobacter pylori, Escherichia coli, Bacillus subtilis, Shigella flexneri, Wolinella succinogenes, Proteus vulgaris, Rickettsia prowazekii, Haemophilus influenzae, burnetii, Mycobacterium bovis, Shewanella oneidensis, Mycobacterium tuberculosis, Shewanella frigidimarina, Rickettsia bellii, Rickettsia felis, Paracoccus denitrificans, Rickettsia typhi, Salmonella enterica, Rickettsia conorii, Zymoseptoria tritici, Saccharomyces cerevisiae, Schizosaccharomyces pombe, Ustilago maydis, Candida glabrata, Uromyces viciae-fabae, Eremothecium gossypii; source RHEA
dehydroprobetaenone I => probetaenone I; enzyme: Short-chain dehydrogenase/reductase bet4; found in 2 microbes, among them Neocamarosporium betae, Parastagonospora nodorum; source RHEA
Betaenone C => betaenone B; enzyme: Short-chain dehydrogenase/reductase sthC; found in 1 microbe, among them Parastagonospora nodorum; source RHEA
Ascofuranol => Ascofuranone; enzyme: Short-chain dehydrogenase/reductase ascJ; found in 1 microbe; source RHEA
Ascofuranol => Ascofuranone; enzyme: Short-chain dehydrogenase/reductase ascJ; found in 1 microbe, among them Acremonium egyptiacum; source RHEA

Reaction type: Dehydrogenation; Reduction